Relations of Homo sapiens PIK3CG in NCI Pathway Interaction Database, through Pathway Commons
The pairs below are inferred automatically from reactions and complexes. Any citations are for those, not for the pair itself.

PIK3CG catalyses a step that follows the step catalysed by PIP5K1A [PMID 164238, 1374684, 1381348, 1652056, 2170402, 2174051 and 172 more]; PIP5K1B [PMID 164238, 1374684, 1381348, 1652056, 2174051, 2466336 and 175 more]; PIP5K1C [PMID 164238, 1374684, 1381348, 1652056, 2174051, 2466336 and 175 more]; PITPNA [PMID 1652056, 7982920, 8052307, 9029085, 9307042, 9593664 and 24 more].
PIK3CG catalyses a step that precedes the step catalysed by CSF2 [PMID 1652056, 7556092, 7982920, 8052307, 8643691, 9029085 and 34 more]; CSF2RA [PMID 1652056, 7556092, 7982920, 8052307, 8643691, 9029085 and 34 more]; CSF2RB [PMID 1652056, 7556092, 7982920, 8052307, 8643691, 9029085 and 34 more]; INPP5D [PMID 1374684, 1381348, 1652056, 2174051, 2466336, 2833705 and 169 more]; INPPL1 [PMID 1374684, 1381348, 1652056, 2174051, 2466336, 2833705 and 169 more].